pathway: Riboflavin metabolism

ModelSEED model template for mycobacteria. Each reaction is followed by the functional roles that bring it into a model.

3 H2O + GTP => PPi + Formate + 2 H+ + 2,5-Diamino-6-(5'-phosphoribosylamino)-4-pyrimidineone (rxn00300; conditional)
  requires: GTP cyclohydrolase II (EC 3.5.4.25)
H2O + H+ + 2,5-Diamino-6-(5'-phosphoribosylamino)-4-pyrimidineone => NH3 + 5-Amino-6--5-phosphoribosylaminouracil (rxn02475; conditional)
  requires: (Diaminohydroxyphosphoribosylaminopyrimidine deaminase (EC 3.5.4.26) AND 5-amino-6-(5-phosphoribosylamino)uracil reductase (EC 1.1.1.193)) OR 2,5-diamino-6-ribitylamino-pyrimidinone 5-phosphate deaminase, fungal (EC 3.5.4.-) OR Pyrimidine deaminase archaeal predicted (EC 3.5.4.26)
NADP + 5-Amino-6--5-phosphoribitylaminouracil <=> NADPH + H+ + 5-Amino-6--5-phosphoribosylaminouracil (rxn02474; conditional)
  requires: 5-amino-6-(5-phosphoribosylamino)uracil reductase (EC 1.1.1.193)
O2 + 2 Quinol <=> 2 H2O + 2 Chinone (rxn01699; conditional)
  requires: monophenol monooxygenase (EC 1.14.18.1)
NADH + FMN + H+ => NAD + FMNH2 (rxn03974; conditional)
  requires: FMN reductase (EC 1.5.1.29)
ATP + FMN + H+ => PPi + FAD (rxn00122; conditional)
  requires: Riboflavin kinase (EC 2.7.1.26) AND FMN adenylyltransferase (EC 2.7.7.2)
H2O + FAD <=> AMP + FMN + 2 H+ (rxn00121; conditional)
H2O + FMN <=> Phosphate + Riboflavin (rxn00391; conditional)
ATP + Riboflavin <=> ADP + FMN + H+ (rxn00392; conditional)
  requires: Riboflavin kinase (EC 2.7.1.26) AND FMN adenylyltransferase (EC 2.7.7.2)
NADPH + FMN + H+ => NADP + FMNH2 (rxn03975; conditional)
CTP + Riboflavin <=> FMN + H+ + CDP (rxn14039; conditional)
H2O + 5-Amino-6--5-phosphoribitylaminouracil => Phosphate + 4--1-D-Ribitylamino-5-aminouracil (rxn05039; conditional)
4--1-D-Ribitylamino-5-aminouracil + 3-4-dihydroxy-2-butanone4-phosphate <=> 2 H2O + Phosphate + 6-7-Dimethyl-8--1-D-ribityllumazine (rxn03080; conditional)
  requires: 6,7-dimethyl-8-ribityllumazine synthase (EC 2.5.1.78)
2 6-7-Dimethyl-8--1-D-ribityllumazine => Riboflavin + 4--1-D-Ribitylamino-5-aminouracil (rxn00048; conditional)
  requires: Riboflavin synthase eubacterial/eukaryotic (EC 2.5.1.9) OR Riboflavin synthase archaeal (EC 2.5.1.9)
H2O + Riboflavin <=> H+ + Ribitol + Lumichrome (rxn01271; conditional)
D-Ribulose5-phosphate => Formate + H+ + 3-4-dihydroxy-2-butanone4-phosphate (rxn05040; conditional)
  requires: 3,4-dihydroxy-2-butanone 4-phosphate synthase (EC 4.1.99.12) AND GTP cyclohydrolase II (EC 3.5.4.25)
3 H2O + GTP <=> 2 Phosphate + 2 H+ + 2-Amino-5-formylamino-6-(5-phosphoribosylamino)pyrimidin-4(3H)-one (rxn05058; conditional)
H2O + 2-Amino-5-formylamino-6-(5-phosphoribosylamino)pyrimidin-4(3H)-one <=> Formate + H+ + 2,5-Diamino-6-(5'-phosphoribosylamino)-4-pyrimidineone (rxn16215; gapfilling)
O2 + FMNH2 => H2O + D-Erythrose4-phosphate + Dimethylbenzimidazole (rxn15951; gapfilling)
NADPH + FAD + H+ <=> NADP + FADH2 (rxn08459; conditional)